RBM4
Type: protein
Organism: Homo sapiens
Identifier: Q9BWF3
Protein name: RNA-binding protein 4

Curated causal relations that act on it:
WT1 (Wilms tumor protein) down-regulates RBM4 by binding.
  Evidence (PMID 16934801; Homo sapiens): Wilm's tumor protein 1 (wt1), a protein implicated in various cancers and developmental disorders, consists of two major isoforms: wt1(-kts), a transcription factor, and wt1(+kts), a post-transcriptional regulator that binds to rna and can interact with splicing components. Here we show that wt1 interacts with the novel splicing regulator rbm4. / we conclude that the (+kts) form of wt1 is able to inhibit the effect of rbm4 on alternative splicing.